Candidate Homo sapiens genes, from OCR of the figure and alias matching: GLI3, PAPPA, ASAP2, PSTPIP1, PAPOLA, PCLAF, PCDH8

Caption: Biosynthetic pathway from chorismate to pAF 77 and pNF 78. The genes coding for the enzymes PapA, PapB, and PapC were derived from S. venezuelae and catalyze the reactions from chorismate to p‐aminophenylpyruvate. In the approaches of the Schultz[ 13 ] and Xiao[ 33 ] groups, an endogenous E. coli aminotransferase i) was used, leading to pAF 77. The approach of Butler et al.[ 34 ] built up on this and used ObiL or NO16 ii) for the transformation to pNF 78
Paper: In Vivo Biosynthesis and Direct Incorporation of Noncanonical Amino Acids into Proteins. Jan Hendrik Illies, et al. Chembiochem. 2025 Sep 19;26(22). PMC12631008, S4
Pathway figure: Biosynthetic pathway from chorismate to pAF 77 and pNF 78
